Ortholog: 3,8-divinyl chlorophyllide a/chlorophyllide a reductase subunit Y
KEGG ortholog K11334
Symbol: bchY
EC: 1.3.7.14, 1.3.7.15

Reactions catalysed:
* Chlorophyllide + 2 Reduced ferredoxin + ATP + H2O + 2 H+ <=> 3-Vinylbacteriochlorophyllide a + 2 Oxidized ferredoxin + ADP + Orthophosphate (R09053)
* 3-Hydroxyethylchlorophyllide a + 2 Reduced ferredoxin + ATP + H2O + 2 H+ <=> 3-Hydroxyethylbacteriochlorophyllide a + 2 Oxidized ferredoxin + ADP + Orthophosphate (R09060)

Pathways:
* Porphyrin metabolism (map00860)
* Biosynthesis of secondary metabolites (map01110)

Functional classification:
* Enzymes > 1. Oxidoreductases > 1.3  Acting on the CH-CH group of donors > 1.3.7  With an iron-sulfur protein as acceptor > 1.3.7.14  3,8-divinyl chlorophyllide a reductase
* Enzymes > 1. Oxidoreductases > 1.3  Acting on the CH-CH group of donors > 1.3.7  With an iron-sulfur protein as acceptor > 1.3.7.15  chlorophyllide a reductase

References:
* Kim EJ et al. Superoxide generation by chlorophyllide a reductase of Rhodobacter sphaeroides. J Biol Chem 283:3718-30 (2008) doi:10.1074/jbc.M707774200
* Nomata J et al. A second nitrogenase-like enzyme for bacteriochlorophyll biosynthesis: reconstitution of chlorophyllide a reductase with purified X-protein (BchX) and YZ-protein (BchY-BchZ) from Rhodobacter capsulatus. J Biol Chem 281:15021-8 (2006) doi:10.1074/jbc.M601750200
* Tsukatani Y et al. An unexpectedly branched biosynthetic pathway for bacteriochlorophyll b capable of absorbing near-infrared light. Sci Rep 3:1217 (2013) doi:10.1038/srep01217
